EC 1.1.3.48: 3-deoxy-alpha-D-manno-octulosonate 8-oxidase (BRENDA)
Reaction: 3-deoxy-alpha-D-manno-octulopyranosonate + O2 = 3,8-dideoxy-8-oxo-alpha-D-manno-octulosonate + H2O2
Class: Oxidoreductases > Acting on the CH-OH group of donors > With oxygen as acceptor
Synonyms: kdnB
BRENDA pathways: CMP-KDO biosynthesis
MetaCyc pathways: CMP-8-amino-3,8-dideoxy-D-manno-octulosonate biosynthesis

Protein:
- kdnB (Q8EEB0); Shewanella oneidensis, Shewanella oneidensis ATCC 700550 [Zachman-Brockmeyer 2016]
- kdnB (Q8EEB0) (kdnB (Q8EEB0): gene kdnB or SO_2477); Shewanella oneidensis, Shewanella oneidensis MR-1 / ATCC 700550 [Gattis 2013]

Natural substrates and products:
- 3-deoxy-alpha-D-manno-octulopyranosonate + O2 -> 3,8-dideoxy-8-oxo-alpha-D-manno-octulosonate + H2O2; Shewanella oneidensis, Shewanella oneidensis ATCC 700550 [Zachman-Brockmeyer 2016]
- 3-deoxy-alpha-D-manno-octulopyranosonate + O2 -> 3,8-dideoxy-8-oxo-alpha-D-manno-octulosonate + H2O2 (product: enzyme oxidizes an alcohol using a metal and molecular oxygen); Shewanella oneidensis, Shewanella oneidensis MR-1 / ATCC 700550 [Gattis 2013]
- 3-deoxy-alpha-D-manno-octulosonic acid + O2 -> 3,8-dideoxy-8-oxo-alpha-D-manno-octulosonic acid + H2O2 (i.e. Kdo); Shewanella oneidensis, Shewanella oneidensis MR-1 / ATCC 700550 [Gattis 2013]

Substrates and products:
- the reaction catalyzed by KdnB is thermodynamically unfavorable and requires the second reaction catalyzed by KdnA to drive product formation, both enzymes are required for product formation. Enzyme KdnB appears to be an alcohol oxidase as opposed to an alcohol dehydrogenase, production of H2O2 when Mn-KdnB and PLP-KdnA, EC 2.6.1.109, are incubated with Kdo and L-Glu; Shewanella oneidensis, Shewanella oneidensis MR-1 / ATCC 700550 [Gattis 2013]
- 3-deoxy-alpha-D-manno-octulopyranosonate + O2 + L-Glu -> 3,8-dideoxy-8-oxo-alpha-D-manno-octulosonate + H2O2 (product: enzyme oxidizes an alcohol using a metal and molecular oxygen); Shewanella oneidensis, Shewanella oneidensis MR-1 / ATCC 700550 [Gattis 2013]
- 3-deoxy-alpha-D-manno-octulosonic acid + O2 -> 3,8-dideoxy-8-oxo-alpha-D-manno-octulosonic acid + H2O2 (i.e. Kdo, direct conversion of Kdo to 8-amino-3,8-dideoxy-D-manno-octulosonic acid (Kdo8N) prior to its incorporation into the Kdo8N-lipid A domain of lipopolysaccharide by a metal-dependent oxidase KdnB followed by a glutamate-dependent aminotransferase KdnA, EC 2.3.1.09, the electron acceptor is molecular oxygen); Shewanella oneidensis, Shewanella oneidensis MR-1 / ATCC 700550 [Gattis 2013]

Cofactors:
- NAD(P) is not required, and no product inhibition is observed for NADH; Shewanella oneidensis [Gattis 2013]
- NAD+ and NADP+ are not required for activity; Shewanella oneidensis [Gattis 2013]
- the enzyme does not require NAD(P) for activity; Shewanella oneidensis [Zachman-Brockmeyer 2016]

Metals and ions:
- KdnB is a metal-dependent enzyme; Shewanella oneidensis [Gattis 2013]
- Fe2+ (activates, KdnB contains 0.51 mol of iron/mol of enzyme); Shewanella oneidensis [Gattis 2013]
- Fe2+ (or Mn2+, required); Shewanella oneidensis [Gattis 2013]
- Mn2+ (activates, required for activity); Shewanella oneidensis [Gattis 2013]
- Mn2+ (or Fe2+, required); Shewanella oneidensis [Gattis 2013]
- Zn2+ (KdnB contains 0.24 mol of iron/mol of enzyme); Shewanella oneidensis [Gattis 2013]

Inhibitors (-):
- no inhibition by NADH; Shewanella oneidensis [Gattis 2013]
- EDTA; Shewanella oneidensis [Gattis 2013]
- NAD+ (slight inhibition); Shewanella oneidensis [Gattis 2013]

Function:
- evolution (the enzyme belongs to a putative distinct class of metal-dependent alcohol oxidases); Shewanella oneidensis [Gattis 2013]
- malfunction (creation of an Shewanella oneidensis kdnA/kdnB in-frame deletion strain shows increased sensitivity to the cationic antimicrobial peptide polymyxin as well as bile salts by 3fold and 2fold, respectively); Shewanella oneidensis [Gattis 2013]
- metabolism (8-amino-3,8-dideoxy-D-manno-octulosonic acid (Kdo8N) biosynthesis pathway, 8-dehydro-3-deoxy-D-manno-octulosonic acid is directly converted to Kdo8N followed by incorporation into lipid A, overview. The entire gene cluster is required for 8-amino-3,8-dideoxy-D-manno-octulosonic acid (Kdo8N) biosynthesis); Shewanella oneidensis [Gattis 2013]
- physiological function (a KdnB knock-out strain shows 3fold increased sensitivity to polymyxin B and 2fold increased sensitivity to bile salts); Shewanella oneidensis [Gattis 2013]
- physiological function (endotoxin lipopolysaccharide is composed of a hydrophobic anchor, known as lipid A, an inner core oligosaccharide, and a repeating O-antigen polysaccharide. The first sugar bridging the hydrophobic lipid A and the polysaccharide domain is 3-deoxy-D-manno-octulosonic acid. Derivative 8-amino-3,8-dideoxy-Dmanno-octulosonic acid is found exclusively in marine bacteria of the genus Shewanella. Data are consistent with direct conversion of 3-deoxy-D-manno-octulosonic acid to 8-amino-3,8-dideoxy-D-manno-octulosonic acid prior to its incorporation into the 8-amino-3,8-dideoxy-D-manno-octulosonic acid-lipid A domain of lipopolysaccharide by a metal-dependent oxidase followed by a glutamate-dependent aminotransferase); Shewanella oneidensis [Gattis 2013]
- physiological function (the first sugar bridging the hydrophobic lipid A and the polysaccharide domain is 3-deoxy-D-manno-octulosonic acid (Kdo), and thus it is critically important for lipopolysaccharide biosynthesis); Shewanella oneidensis [Gattis 2013]

Variants:
- enzyme knockout by in-frame deletion, chromosomal deletion of kdnA/kdnB, overview. The knock-out strain shows increased sensitivity to polymyxin B (3fold) and bile salts (2fold); Shewanella oneidensis [Gattis 2013]

pH optimum:
- 8 (assay at); Shewanella oneidensis [Gattis 2013]

Temperature optimum:
- 25 °C (assay at); Shewanella oneidensis [Gattis 2013]

Crystal structure:
- hanging drop vapor diffusion method, using 7-9% (w/v) poly(ethylene glycol) 8000, 100 mM homo-PIPES (pH 5.0), and 1.0 M tetramethylammonium chloride; Shewanella oneidensis [Zachman-Brockmeyer 2016]

Cloning:
- expressed in Escherichia coli Rosetta2-(DE3) cells; Shewanella oneidensis [Zachman-Brockmeyer 2016]
- expression in Escherichia coli; Shewanella oneidensis [Gattis 2013]
- gene kdnB, encoded in the Kdo8N biosynthetic cluster, DNA and amino acid sequence determination and analysis, subcloning and expression in Escherichia coli strains EC100D and WBB06 at 25°C, recombinant expression of the gene cluster for 8-amino-3,8-dideoxy-D-manno-octulosonic acid biosynthesis from Shewanella oneidensis in Escherichia coli results in lipid A containing 8-amino-3,8-dideoxy-D-manno-octulosonic acid, and in vitro assays confirm the enzymatic functionality converting 3-deoxy-D-manno-octulosonic acid to 8-amino-3,8-dideoxy-D-manno-octulosonic acid, with incorporation into the Kdo8N-lipid A domain of LPS by a metal-dependent oxidase followed by a glutamate-dependent aminotransferase, recombinant expression of His-tagged enzyme in Escherichia coi strain C41; Shewanella oneidensis [Gattis 2013]

Purification:
- Ni-NTA resin column chromatography; Shewanella oneidensis [Zachman-Brockmeyer 2016]
- recombinant His-tagged enzyme from Escherichia coi strain C41 by nickel affinity chromatography, dialysis, and gel filtration, to homogeneity; Shewanella oneidensis [Gattis 2013]

Names used:
- kdnB; Shewanella oneidensis [Gattis 2013, Zachman-Brockmeyer 2016]

References:
[Gattis 2013] Gattis, S.G.; Chung, H.S.; Trent, M.S.; Raetz, C.R. The origin of 8-amino-3,8-dideoxy-D-manno-octulosonic acid (Kdo8N) in the lipopolysaccharide of Shewanella oneidensis (2013), J. Biol. Chem., 288, 9216-9225.
[Zachman-Brockmeyer 2016] Zachman-Brockmeyer, T.R.; Thoden, J.B.; Holden, H.M. Structures of KdnB and KdnA from Shewanella oneidensis: Key enzymes in the formation of 8-amino-3,8-dideoxy-D-manno-octulosonic acid (2016), Biochemistry, 55, 4485-4494.